Target Sestrin2 to Rescue the Damaged Organ: Mechanistic Insight into Its Function
Target Sestrin2 to Rescue the Damaged Organ: Mechanistic Insight into Its Function. Moein Ala, et al. Oxid Med Cell Longev. 2021;2021:8790369. PMC8577929, F1

The molecular mechanisms underlying the protective effects of Sestrin2 on cardiovascular diseases. Sestrin2 releases Nrf2 through autophagic degradation of Keap1. Activated Nrf2 binds to ARE of antioxidant genes and promotes the expression of Sestrin2 and other antioxidants. Sestrin2 can inhibit NADHP oxidase. Attenuation of oxidative stress by Sestrin2 and other antioxidants suppresses the inflammatory response and attenuates ASK1-mediated apoptosis. Sestrin2 also activates the LKB1/AMPK/TSC2 pathway to inhibit mTROC1. Besides, Sestrin2 attenuates the inhibitory effect of GATOR2 on GATOR1, thereby inhibiting mTORC1. mTORC1 activation accelerates protein synthesis leading to deposition of a large amount of misfolded protein during inflammation and stimulating ER stress. Furthermore, mTORC1 activation downregulates autophagy and mitophagy by inhibiting ULK1 and other activators of autophagy. Sestrin2-induced inhibition of mTORC1 enhances autophagy and mitophagy and inhibits ER stress. AMPK activation by Sestrin2 improves mitochondrial biogenesis through upregulation of PGC-1α. AMPK inhibits Ang-II- and ERK-induced cardiovascular remodeling. Sestrin2 also attenuates oxidative stress and activates AMPK to inhibit TLR, NF-κB, JNK, and P38 MAPK and confine the inflammatory response.

Text mining of the figure suggests these Homo sapiens genes: IL6, KEAP1, CAT, TSC2, ULK1
